Relations of Homo sapiens ARHGDIB in Comparative Toxicogenomics Database, through Pathway Commons
Pathway Commons computed the links between genes from records about chemicals. Many just mean that two genes share a chemical or a treatment in the cited papers.

ARHGDIB controls expression of CD33 [PMID 36793247]; ITGAM [PMID 36793247]; LIMK1 [PMID 36793247]; PAK1 [PMID 36793247]; RAC1 [PMID 36793247].
ARHGDIB has its expression controlled by NOG [PMID 27188386].
ARHGDIB has its state changed by ABCB1 [PMID 12874837, 15112361]; AKR1C3 [PMID 15843042, 20036328]; AQP7 [PMID 11972053, 32406909]; AQP9 [PMID 11972053, 19341753, 32406909]; AS3MT [PMID 28537708, 32406909]; CTSL [PMID 23968587, 32406909]; GSTO1 [PMID 16930657, 32406909]; IL1B [PMID 12743569, 15843042, 19751497]; PNP [PMID 12928150, 19248796, 32406909]; SLC22A1 [PMID 12874837, 24947867]; SLCO1A2 [PMID 12874837, 24947867]; SLCO1B1 [PMID 12874837, 16479312, 24947867, 32406909]; SLCO1B3 [PMID 12874837, 24947867]; SLCO2A1 [PMID 12874837, 24947867]; SLCO2B1 [PMID 12874837, 24947867]; SLCO5A1 [PMID 12874837, 24947867]; TNF [PMID 1993070, 12743569, 15843042].
ARHGDIB is affected by 17beta-estradiol [PMID 25321415]; 5-fluorouracil [PMID 34151400]; 7,12-dimethyltetraphene [PMID 21527772]; Acetylglucosamine [PMID 18047607]; Arsenic [PMID 25304211]; Arsenic Trioxide [PMID 20458559]; CD437 [PMID 12958071]; L-ascorbic acid [PMID 17639512]; N(alpha)-methyl-L-tryptophan [PMID 31054353]; acrolein [PMID 32699268]; actinomycin D [PMID 21527772]; aflatoxin B1 [PMID 21527772]; all-trans-retinoic acid [PMID 17218384, 23830798, 33167477]; alpha-pinene [PMID 32699268]; arsenite(3-) [PMID 32406909]; benzo[a]pyrene [PMID 27901495]; benzo[e]pyrene [PMID 30157460]; bis(2-ethylhexyl) phthalate [PMID 31163220]; bisphenol A [PMID 29275510, 33221593]; butanal [PMID 26079696]; cadmium atom [PMID 31738976]; cisplatin [PMID 27392435, 27594783]; cobalt dichloride [PMID 19320972]; cyclophosphamide [PMID 21527772]; cytarabine [PMID 21198554].
ARHGDIB is affected by diallyl disulfide [PMID 36793247]; diuron [PMID 21551480, 35967413]; dorsomorphin [PMID 27188386]; doxorubicin [PMID 29803840]; entinostat [PMID 27188386]; etoposide [PMID 21527772]; formaldehyde [PMID 23649840]; isotretinoin [PMID 20436886]; leflunomide [PMID 28988120]; mercury dibromide [PMID 27188386]; methapyrilene [PMID 30157460]; methotrexate [PMID 17400583]; methyl methanesulfonate [PMID 21527772, 23649840]; methylmercury chloride [PMID 28001369]; myricetin [PMID 15748703]; nickel atom [PMID 25583101]; niclosamide [PMID 36318118]; ozone [PMID 32699268]; paracetamol [PMID 21420995, 33387578]; phenethyl isothiocyanate [PMID 26678675]; phenobarbital [PMID 19084549, 19482888]; phenylmercury acetate [PMID 26272509, 27188386]; potassium chromate [PMID 22714537]; potassium dichromate [PMID 23718831]; propanal [PMID 26079696].
ARHGDIB is affected by prostaglandin D2 [PMID 15843042]; prostaglandin J2 [PMID 15843042]; quercetin [PMID 12874837, 17639512, 21632981]; sodium arsenate [PMID 12727804]; sodium arsenite [PMID 12634122, 12727804, 25879800]; sodium dodecyl sulfate [PMID 20713136]; sulforaphane [PMID 31838189]; sunitinib [PMID 31533062]; temozolomide [PMID 31758290]; triclosan [PMID 29596926, 30510588]; valproic acid [PMID 23179753, 24896083, 26272509, 27188386, 28001369, 29154799]; volatile organic compound [PMID 32699268]; vorinostat [PMID 20543569].
ARHGDIB is in a complex with G3BP1.